aralkylamine N-acetyltransferase
KEGG ortholog K22450
Symbol: SNAT
EC: 2.3.1.87

## Reactions catalysed
- Acetyl-CoA + Serotonin <=> CoA + N-Acetylserotonin (R02911)

## Pathways
- Tryptophan metabolism (map00380)
- Metabolic pathways (map01100)
- Biosynthesis of secondary metabolites (map01110)

## Modules
- Melatonin biosynthesis, plants, tryptophan => serotonin => melatonin (M00936)

## Functional classification
- Enzymes > 2. Transferases > 2.3  Acyltransferases > 2.3.1  Transferring groups other than aminoacyl groups > 2.3.1.87  aralkylamine N-acetyltransferase

## Genes in model organisms
- Arabidopsis thaliana (thale cress): AT1G26220, NSI
- Oryza sativa japonica (Japanese rice): SNAT1, OsJ_25726

## Cross-references
- GO: 0004059

## References
- Byeon Y et al. Cloning and characterization of the serotonin N-acetyltransferase-2 gene (SNAT2) in rice (Oryza sativa). J Pineal Res 61:198-207 (2016) doi:10.1111/jpi.12339
